Anthocyanin biosynthesis in Actinidia chinensis var. chinensis (Chinese soft-hair kiwi)

Class: Pigment biosynthesis

Member: Cyanidin 3-O-galactoside 2''-O-xylosyltransferase FGGT1, gene F3GGT1, UniProt A0A2R6QXF8, EC 2.4.2.50
  cyanidin 3-O-beta-D-galactoside + UDP-alpha-D-xylose => cyanidin 3-O-[beta-D-xylosyl-(1->2)-beta-D-galactoside] + UDP + H(+) [RHEA:35435] PMID:21175894
  Evidence for the pathway: curator inference
Member: Anthocyanidin 3-O-galactosyltransferase F3GT1, gene F3GT1, UniProt A0A2R6Q8R5, EC 2.4.1.294
  cyanidin + UDP-alpha-D-galactose => cyanidin 3-O-beta-D-galactoside + UDP + H(+) [RHEA:35631] PMID:21175894, PMID:29057484
  Evidence for the pathway: curator inference
Member: Anthocyanin synthase, gene LDOX, UniProt A0A2R6PI27, EC 1.14.20.4
  a (2R,3S,4S)-leucoanthocyanidin + 2-oxoglutarate + O2 => a 4-H-anthocyanidin with a 3-hydroxy group + succinate + CO2 + 2 H2O [RHEA:54432] PMID:30912865
  Cofactors: L-ascorbate, Fe(2+)
  Function: Involved in anthocyanin biosynthesis by catalyzing the oxidation of leucoanthocyanidins into anthocyanidins (PubMed:30912865). Required for the accumulation of anthocyanin in red-fleshed kiwifruit varieties (PubMed:30912865).
  Evidence for the pathway: curator inference
